Automatic matches of the figure's words to Homo sapiens gene names (unchecked): GSK3B, MTOR, CCND3, PTEN, PDK1, CDC42, RHO

Caption: Proposed scheme for the anti-angiogenic activities of PZ-DHA. PZ-DHA inhibits angiogenesis by inhibiting endothelial cell proliferation, migration, and tubule formation. The antiproliferative effects of PZ-DHA on endothelial cells are mediated through Rho GTPase-driven G1 arrest through the p53-p21 axis, as well as inhibition of upstream and downstream components of the PI3K/Akt/mTOR signaling pathway. PZ-DHA inhibits endothelial cell migration and differentiation by inhibiting VEGF-induced activation of small molecular Rho GTPase and activation of PDK1, cyclin D3, and mTOR. Akt: protein kinase B; AP: activator protein; Cdc42, Rac1/2/3, and RhoA: Rho family small GTPases; CRE: cAMP (cyclic adenosine monophosphate) response element; CREB: cAMP response element binding protein; GSK3-β: glycogen synthase kinase 3-β; mTOR: mammalian target of rapamycin; p21: cyclin-dependent kinase inhibitor 1; PDK1: phosphoinositide-dependent kinase-1; PI3K: phosphoinositide 3-kinase; PIP2: phosphatidylinositol-4,5-bisphosphate; PIP3: phosphatidylinositol-3,4,5-trisphosphate; PTEN: phosphatase and tensin homolog; PZ-DHA: phloridzin docosahexaenoate; ROCK: Rho-associated protein kinase; RTK: receptor tyrosine kinase; VEGF: vascular endothelial growth factor; VEGFR2: vascular endothelial growth factor receptor
Paper: Phloridzin Docosahexaenoate, an Omega-3 Fatty Acid Ester of a Flavonoid Precursor, Inhibits Angiogenesis by Suppressing Endothelial Cell Proliferation, Migration, and Differentiation. Wasundara Fernando, et al. Biomolecules. 2024 Jul;14(7). PMC11274491, F7
Pathway figure: Proposed scheme for the anti-angiogenic activities of PZ-DHA
